Integration of growth factor-, retinoid-, and ECM-derived signaling pathways during normal mucosecretory cell differentiation
Integration of Growth Factor, Extracellular Matrix, and Retinoid Signals during Bronchial Epithelial Cell Differentiation. Nadeem Moghal, et al. Mol Cell Biol. 1998 Nov;18(11):6666-6678. PMC109251, FIG. 9

Model for integration of growth factor-, retinoid-, and ECM-derived signaling pathways during normal mucosecretory cell differentiation. Randomly growing NHBEs express and secrete TGF-α and amphiregulin, one or both of which participate in an autocrine loop, signaling via the endogenous EGFR. In addition, NHBEs respond to exogenous EGF present in growth media or produced by neighboring cells in vivo. Differentiation-promoting ECMs (e.g., collagen) suppress autocrine and paracrine activation of the MAPK pathway by the EGFR, acting downstream of the EGFR and upstream of Raf. This is correlated with an inability to achieve high levels of tyrosyl-phosphorylated p66SHC and its association with GRB2. However, it remains possible that as yet unidentified differences in EGFR-dependent signaling may actually account for the ECM-dependent inhibition of Raf, MEK, and MAPK activation. Ultimately, reduction in MAPK activity inactivates an inhibitor of retinoid receptor activity and results in the strong induction of RARβ expression in the presence of retinoids.

Text mining of the figure suggests these Homo sapiens genes: MAPK10, MAPK13, MAPK8, MAPK11, GRB2, MAPK12, RXRG, MAPK1, MAPK14, MAPK9, RXRA, MAPK3, TGFA, EGF, RAF1, RXRB, RARA, EGFR, MAP2K2, BRAF, RARG, RARB, ARAF, MAP2K1
